Relations of Homo sapiens SNORA7B in Comparative Toxicogenomics Database, through Pathway Commons

SNORA7B is affected by Lactic Acid [PMID 30851411]; bisphenol A [PMID 30903817]; doxorubicin [PMID 29803840]; methylisothiazolinone [PMID 31629900]; sunitinib [PMID 31533062].